An enzyme

[Reaction]
  beta-dihydromenaquinone-9 + 2 reduced ferredoxin [iron-sulfur] cluster + O2 = omega-hydroxy-beta-dihydromenaquinone-9 + 2 oxidized ferredoxin [iron-sulfur] cluster + H2O

[Reactions in KEGG]
  beta-Dihydromenaquinone-9 + 2 Reduced ferredoxin + Oxygen <=> omega-Hydroxy-beta-dihydromenaquinone-9 + 2 Oxidized ferredoxin + H2O (R12073)

[Substrates]
  beta-dihydromenaquinone-9; reduced ferredoxin [iron-sulfur] cluster; O2

[Products]
  omega-hydroxy-beta-dihydromenaquinone-9; oxidized ferredoxin [iron-sulfur] cluster; H2O

Name of this enzyme: beta-dihydromenaquinone-9 omega-hydroxylase
EC 1.14.15.27
Class: Oxidoreductases > Acting on paired donors, with incorporation or reduction of molecular oxygen > With reduced iron-sulfur protein as one donor, and incorporation of one atom of oxygen into the other donor
Systematic name: beta-dihydromenaquinone-9,reduced ferredoxin:oxygen oxidoreductase (omega-hydroxylating)
Also called: cyp128 (gene name)

[Comment]
  The bacterial cytochrome P-450 enzyme is involved in the biosynthesis of omega-sulfo-beta-dihydromenaquinone-9 by members of the Mycobacterium tuberculosis complex.

[Orthologs]
  beta-dihydromenaquinone-9 omega-hydroxylase (CYP128, K21199)

[History]
  EC 1.14.15.27 created 2018

[References]
  Holsclaw CM et al. Structural characterization of a novel sulfated menaquinone produced by stf3 from Mycobacterium tuberculosis. ACS Chem Biol 3:619-24 (2008) PMID:18928249
  Sogi KM et al. Biosynthesis and Regulation of Sulfomenaquinone, a Metabolite Associated with Virulence in Mycobacterium tuberculosis. ACS Infect Dis 2:800-806 (2016) PMID:27933784
